Pathway: L-arginine biosynthesis
Organism: Methylorubrum extorquens (strain CM4 / NCIMB 13688) (Methylobacterium extorquens)

Class: Amino-acid biosynthesis

Sub-pathway: L-arginine from L-ornithine and carbamoyl phosphate
Step 3 of 3: Argininosuccinate lyase, gene argH (Mchl_3612), UniProt B7KW75, EC 4.3.2.1
  2-(N(omega)-L-arginino)succinate = fumarate + L-arginine [RHEA:24020]
  Location: Cytoplasm
  Evidence for the pathway: by sequence model
